Amantadine and its therapeutic role in spinal cord injury
Amantadine modulates novel macrophage phenotypes to enhance neural repair following spinal cord injury. Shijie Yang, et al. J Transl Med. 2025;23(NA). PMC11726942, S1

Schematic illustration of Amantadine and its therapeutic role in spinal cord injury. Step One: Hub gene identification through molecular docking. Genes such as CFH, LY86, CSF1R, HEXB, CX3CR1, and FCRLS are found to be associated with spinal cord injury. Amantadine is subsequently identified as a candidate compound for treatment. Step Two: Compression injury is induced in C57 mice at 3dpi and 7dpi. Step Three: Macrophage subtypes are identified, including inflammatory macrophages (IMs), border-associated macrophages (BAMs), and chemotaxis-inducing macrophages (CIMs). Detection markers like Mrc1, Ccl12, Il-1b, Cd81, Arg1, and Spp1 are used for macrophage characterization. Step Four: Amantadine modulates macrophage activity through the Notch signaling pathway, affecting Hif-1α and p-NF-κB. This promotes the recovery process by regulating anti-inflammatory factors and preventing neuron apoptosis, ultimately aiding spinal cord repair

Possible Homo sapiens genes, matched automatically to the figure's text: CFH, CSF1R, CX3CR1, ELAVL2, LY86, HEXB, CORD1, NOTCH1, NOTCH2, NOTCH3, NOTCH4, HIF1A, NFKB1, SMC3, BCL2L11, ERLEC1, IL1B, CD81, SPP1, CXXC1, SGPP1
